Target: NRIP2
Organism: Homo sapiens
Identifier: Q9BQI9
Protein name: Nuclear receptor-interacting protein 2

Regulation collected from pathway and interaction resources:
1. Signalling regulators without a cited paper, each activates NRIP2: AKT1, BTK, DYRK4, HIPK4, PRKACA, PRKCI, TGFBR2 [Wang]
2. E2F4 (Transcription factor E2F4) regulates transcription of NRIP2 [HTRIdb; PMID 17531812]

Intercellular roles and location: intracellular